pirimiphos methyl
Nippostrongylus brasiliensis, Comparative Toxicogenomics Database, MeSH C014153

Pirimiphos methyl results in decreased activity of protein mutant form:
- ACHE (PMID 16159111)
